# HrcA regulon

Organism: Clostridium difficile 630
Source: RegPrecise 3
Regulator type: Transcription factor
Regulation mode: repressor
Size: 5 genes in 2 operons
Method: comparative genomics reconstruction; positions are relative to the first gene's start codon

Regulated operons:
Operon hrcA-grpE-dnaK
  Site: TTAGCACTCGAACTTAGTGAGTGCTAA at -47 (score 7.2)
  hrcA (CD2463): Heat-inducible transcription repressor HrcA
  grpE (CD2462): Heat shock protein GrpE
  dnaK (CD2461): Chaperone protein DnaK
Operon groES-groEL
  Site: TTAGCACTCTATTAGATAGAGTGATAA at -136 (score 7.1)
  groES (CD0193): Heat shock protein 60 family co-chaperone GroES
  groEL (CD0194): Heat shock protein 60 family chaperone GroEL

Biological process: Heat shock response
Effector: Heat shock
Regulator family: HrcA
Regulator locus tag: CD2463
Regulog: HrcA - Clostridia-2
